cnbpa (ZFIN:ZDB-GENE-030131-5045)
Organism: Danio rerio
Type: Gene Ontology causal activity model

Annotated activities:
- cnbpa has RNA binding [PMID 15276211]
- cnbpa has chromatin binding [PMID 25151948]
- cnbpa acts causally upstream of or within negative regulation of DNA-templated transcription [PMID 23667590]
- cnbpa acts causally upstream of or within head development [PMID 21999883]
- cnbpa acts causally upstream of or within regulation of inflammatory response [PMID 28168305]
- cnbpa acts causally upstream of or within positive regulation of transcription by RNA polymerase II [PMID 25151948]
- cnbpa acts causally upstream of or within positive regulation of DNA-templated transcription [PMID 23667590]
- cnbpa acts causally upstream of or within cartilage development [PMID 21999883]
- cnbpa acts causally upstream of or within embryonic viscerocranium morphogenesis [PMID 25151948]
- cnbpa acts causally upstream of or within neural crest cell fate specification [PMID 21999883]
- cnbpa acts causally upstream of or within neural crest formation [PMID 21999883]
- cnbpa has sequence-specific DNA binding [PMID 23667590]
- cnbpa has single-stranded DNA binding [PMID 15276211]